Reaction: Undecaprenyl-diphospho-N-acetylmuramoyl-(N-acetylglucosamine)-L-alanyl-D-isoglutaminyl-L-lysyl-(glycyl)-D-alanyl-D-alanine (MNXM1370449) + 2 Glycyl-tRNA(Gly) (MNXM741181) = Undecaprenyl-diphospho-N-acetylmuramoyl-(N-acetylglucosamine)-L-alanyl-D-isoglutaminyl-L-lysyl-(glycyl)3-D-alanyl-D-alanine (MNXM1370451) + 2 a tRNAGly (MNXM90340)
Not balanced or not checked.

The same reaction in each source database:
- KEGG: 2 Glycyl-tRNA(Gly) + Undecaprenyl-diphospho-N-acetylmuramoyl-(N-acetylglucosamine)-L-alanyl-D-isoglutaminyl-L-lysyl-(glycyl)-D-alanyl-D-alanine <=> 2 tRNA(Gly) + Undecaprenyl-diphospho-N-acetylmuramoyl-(N-acetylglucosamine)-L-alanyl-D-isoglutaminyl-L-lysyl-(glycyl)3-D-alanyl-D-alanine

Names: glycyl-tRNA:undecaprenyl-diphospho-N-acetylmuramoyl-(N-acetylglucosamine)-L-alanyl-D-isoglutaminyl-L-lysyl-(glycyl)-D-alanyl-D-alanine glycyltransferase; N-acetylmuramoyl-L-alanyl-D-glutamyl-L-lysyl-(N(6)-glycyl)-D-alanyl-D-alanine-diphosphoundecaprenyl-N-acetylglucosamine:glycine glycyltransferase
EC numbers: 2.3.2.17 (N-acetylmuramoyl-L-alanyl-D-glutamyl-L-lysyl-(N(6)-glycyl)-D-alanyl-D-alanine-diphosphoundecaprenyl-N-acetylglucosamine:glycine glycyltransferase)
Source identifiers: KEGG R08777
MetaNetX MNXR112273
